# microfibrillar-associated protein 5
KEGG ortholog K25410
Symbol: MFAP5

[Diseases]
Familial thoracic aortic aneurysm and dissection (H00801)

[Functional classification]
KEGG Orthology (KO) > Not Included in Pathway or Brite > Unclassified: signaling and cellular processes > Signaling proteins

[Genes in model organisms]
Homo sapiens (human): MFAP5
Mus musculus (house mouse): Mfap5
Rattus norvegicus (rat): Mfap5
Danio rerio (zebrafish): mfap5

[References]
Gibson MA et al. Further characterization of proteins associated with elastic fiber microfibrils including the molecular cloning of MAGP-2 (MP25) J Biol Chem 271:1096-103 (1996) PMID:8557636
